poly(3-hydroxyoctanoate) depolymerase
KEGG ortholog K22249
Symbol: phaZ
EC: 3.1.1.76
